Rimexolone
Organism: Homo sapiens

Receptors in cell-cell communication lists:
1. NR3C1 (Glucocorticoid receptor): listed by MetaLinksDB; metabolite binding; score 800; score 828; metabolite activation